Curated chemical-gene interactions, Comparative Toxicogenomics Database
Organism: Homo sapiens

Interactions in context:
- the compound inhibits the reaction [butenafine inhibits the reaction [Biological Products results in increased expression of CXCL10 protein]] (PMID 24471457)
- the compound inhibits the reaction [amorolfine inhibits the reaction [[Poly I-C co-treated with IL4 protein] results in decreased secretion of 15-deoxy-delta(12,14)-prostaglandin J2]] (PMID 23688403)
- the compound inhibits the reaction [amorolfine inhibits the reaction [[Poly I-C co-treated with IL4 protein] results in decreased secretion of Prostaglandin D2]] (PMID 23688403)
- the compound inhibits the reaction [amorolfine inhibits the reaction [[Poly I-C co-treated with IL4 protein] results in increased expression of TSLP mRNA]] (PMID 23688403)
- the compound inhibits the reaction [amorolfine inhibits the reaction [[Poly I-C co-treated with IL4 protein] results in increased expression of TSLP protein]] (PMID 23688403)
- the compound inhibits the reaction [butenafine inhibits the reaction [[Poly I-C co-treated with IL4 protein] results in decreased secretion of 15-deoxy-delta(12,14)-prostaglandin J2]] (PMID 23688403)
- the compound inhibits the reaction [butenafine inhibits the reaction [[Poly I-C co-treated with IL4 protein] results in decreased secretion of Prostaglandin D2]] (PMID 23688403)
- the compound inhibits the reaction [butenafine inhibits the reaction [[Poly I-C co-treated with IL4 protein] results in increased expression of TSLP mRNA]] (PMID 23688403)
- the compound inhibits the reaction [butenafine inhibits the reaction [[Poly I-C co-treated with IL4 protein] results in increased expression of TSLP protein]] (PMID 23688403)
- the compound inhibits the reaction [Itraconazole inhibits the reaction [[Poly I-C co-treated with IL4 protein] results in decreased secretion of 15-deoxy-delta(12,14)-prostaglandin J2]] (PMID 23688403)
- the compound inhibits the reaction [Itraconazole inhibits the reaction [[Poly I-C co-treated with IL4 protein] results in decreased secretion of Prostaglandin D2]] (PMID 23688403)
- the compound inhibits the reaction [Itraconazole inhibits the reaction [[Poly I-C co-treated with IL4 protein] results in increased expression of TSLP mRNA]] (PMID 23688403)
- the compound inhibits the reaction [Itraconazole inhibits the reaction [[Poly I-C co-treated with IL4 protein] results in increased expression of TSLP protein]] (PMID 23688403)
- the compound inhibits the reaction [Ketoconazole inhibits the reaction [[Poly I-C co-treated with IL4 protein] results in decreased secretion of 15-deoxy-delta(12,14)-prostaglandin J2]] (PMID 23688403)
- the compound inhibits the reaction [Ketoconazole inhibits the reaction [[Poly I-C co-treated with IL4 protein] results in decreased secretion of Prostaglandin D2]] (PMID 23688403)
- the compound inhibits the reaction [Ketoconazole inhibits the reaction [[Poly I-C co-treated with IL4 protein] results in increased expression of TSLP mRNA]] (PMID 23688403)
- the compound inhibits the reaction [Ketoconazole inhibits the reaction [[Poly I-C co-treated with IL4 protein] results in increased expression of TSLP protein]] (PMID 23688403)
- the compound inhibits the reaction [luliconazole inhibits the reaction [[Poly I-C co-treated with IL4 protein] results in decreased secretion of 15-deoxy-delta(12,14)-prostaglandin J2]] (PMID 23688403)
- the compound inhibits the reaction [luliconazole inhibits the reaction [[Poly I-C co-treated with IL4 protein] results in decreased secretion of Prostaglandin D2]] (PMID 23688403)
- the compound inhibits the reaction [luliconazole inhibits the reaction [[Poly I-C co-treated with IL4 protein] results in increased expression of TSLP mRNA]] (PMID 23688403)
- the compound inhibits the reaction [luliconazole inhibits the reaction [[Poly I-C co-treated with IL4 protein] results in increased expression of TSLP protein]] (PMID 23688403)
- the compound inhibits the reaction [Terbinafine inhibits the reaction [[Poly I-C co-treated with IL4 protein] results in decreased secretion of 15-deoxy-delta(12,14)-prostaglandin J2]] (PMID 23688403)
- the compound inhibits the reaction [Terbinafine inhibits the reaction [[Poly I-C co-treated with IL4 protein] results in decreased secretion of Prostaglandin D2]] (PMID 23688403)
- the compound inhibits the reaction [Terbinafine inhibits the reaction [[Poly I-C co-treated with IL4 protein] results in increased expression of TSLP mRNA]] (PMID 23688403)
- the compound inhibits the reaction [Terbinafine inhibits the reaction [[Poly I-C co-treated with IL4 protein] results in increased expression of TSLP protein]] (PMID 23688403)
- the compound inhibits the reaction [butenafine inhibits the reaction [Biological Products results in increased activity of STAT1 protein]] (PMID 24471457)

Effects on cell and tissue processes:
- the compound inhibits the reaction [bisphenol A results in decreased apoptotic process], in Prostate, Epithelial Cells (PMID 32753632)
- the compound inhibits the reaction [bisphenol A results in increased cellular metabolic process], in Prostate, Epithelial Cells (PMID 32753632)
- the compound inhibits the reaction [bisphenol A results in increased cellular metabolic process], in Prostate, Fibroblasts (PMID 32753632)
- the compound inhibits the reaction [amorolfine inhibits the reaction [[Poly I-C co-treated with IL4 protein] results in increased positive regulation of NF-kappaB transcription factor activity]], in Foreskin, Keratinocytes, Cells, Cultured (PMID 23688403)
- the compound inhibits the reaction [butenafine inhibits the reaction [[Poly I-C co-treated with IL4 protein] results in increased positive regulation of NF-kappaB transcription factor activity]], in Foreskin, Keratinocytes, Cells, Cultured (PMID 23688403)
- the compound inhibits the reaction [Itraconazole inhibits the reaction [[Poly I-C co-treated with IL4 protein] results in increased positive regulation of NF-kappaB transcription factor activity]], in Foreskin, Keratinocytes, Cells, Cultured (PMID 23688403)
- the compound inhibits the reaction [Ketoconazole inhibits the reaction [[Poly I-C co-treated with IL4 protein] results in increased positive regulation of NF-kappaB transcription factor activity]], in Foreskin, Keratinocytes, Cells, Cultured (PMID 23688403)
- the compound inhibits the reaction [luliconazole inhibits the reaction [[Poly I-C co-treated with IL4 protein] results in increased positive regulation of NF-kappaB transcription factor activity]], in Foreskin, Keratinocytes, Cells, Cultured (PMID 23688403)
- the compound inhibits the reaction [Terbinafine inhibits the reaction [[Poly I-C co-treated with IL4 protein] results in increased positive regulation of NF-kappaB transcription factor activity]], in Foreskin, Keratinocytes, Cells, Cultured (PMID 23688403)
- the compound inhibits the reaction [butenafine results in increased positive regulation of prostaglandin secretion], in Foreskin, Keratinocytes, Cells, Cultured (PMID 24471457)
- the compound inhibits the reaction [[butenafine results in increased positive regulation of prostaglandin secretion] which results in increased secretion of 15-deoxyprostaglandin J2], in Foreskin, Keratinocytes, Cells, Cultured (PMID 24471457)
- the compound inhibits the reaction [[butenafine results in increased positive regulation of prostaglandin secretion] which results in increased secretion of Prostaglandin D2], in Foreskin, Keratinocytes, Cells, Cultured (PMID 24471457)

Compound: 4-(5H-dibenzo(a,d)cyclohepten-5-ylidene)-1-(4-(2H-tetrazol-5-yl)butyl)piperidine (MeSH C569292)
